Possible Homo sapiens genes, matched automatically to the figure's text: CXCR3, CXCR5, TFAM, CD4, GZMB, IFNG

Caption: Molecular activity of platelet-regulated T cell immune response in acquired aplastic anemia (AA). AA may be due to an unknown pathogen infecting hematopoietic stem cells (HSCs) or peripheral cells, leading to the presentation of pathogen particles and either unmodified or chemically/genetically modified components on their cell surfaces. These antigens are then presented to antigen-presenting cells (APCs), which process and present them to CD4+ T cells. Platelets play a role in this immune regulation by releasing various soluble mediators, such as PF4/CXCL4, TGFβ, PAF, TXA2, NAP, and RANTES. PF4 binds to CD4+ or CD8+ T cell/CTL membrane receptors CXCR3 and CXCR5, activating the downstream mitochondrial energy metabolism signaling pathway (Akt-PGC1α-TFAM). This affects mitochondrial quantity, ATP production, and reactive oxygen species (ROS), thereby regulating the T cell immune response. For CD4+ T cells: ① Differentiation into Th1, Th2, Th9, and Th22 phenotypes. ② Simultaneous differentiation into Th17 phenotypes under the stimulation of IL-23 and IL-12. ③ Suppression of Treg phenotypes, leading to weakened immune regulation and immune imbalance. For CD8+ T cells: ① Direct cytotoxicity through the release of granzyme B (GzmB) and perforin (PFN). ② Paracrine effects via TNFα, IFNγ, and Fas ligand (Fas-L). In summary, platelets regulate the immune responses of CD4+ and CD8+ T cells through mitochondrial energy metabolism, contributing to immune imbalance and increased levels of IFNγ and TNFα. This results in the attack on HSPCs and may ultimately lead to bone marrow failure
Paper: Platelets as a potential new immune coordinator in T cell-mediated aplastic anemia. Shuai Tan, et al. Front Oncol. 2025;15(NA). PMC12183292, F3
Pathway figure: Molecular activity of platelet-regulated T cell immune response in acquired aplastic anemia (AA)
